PIL1 (SGD:S000003318)
Organism: Saccharomyces cerevisiae S288C
Type: Gene Ontology causal activity model

Annotated activities:
- PIL1 has lipid binding [direct assay: PMID 22123866]
- PIL1 acts in protein localization to eisosome filament (input XRN1) [mutant phenotype: PMID 25811606]
- PIL1 acts in endocytosis [mutant phenotype: PMID 16496001]
- PIL1 acts in eisosome assembly (happens during cell quiescence) [mutant phenotype: PMID 18296441, PMID 19037108]
- PIL1 acts in intracellular protein localization [mutant phenotype: PMID 16496001]
Other statements:
- PIL1 (located in cell periphery) [high throughput direct assay: PMID 26928762]
- PIL1 (located in cytoplasm) [high throughput direct assay: PMID 14562095]
- PIL1 (located in eisosome) [direct assay: PMID 16496001]
- PIL1 (located in mitochondrial outer membrane) [high throughput direct assay: PMID 16407407]
- PIL1 (located in mitochondrion) [high throughput direct assay: PMID 16823961]
- PIL1 (located in plasma membrane) [high throughput direct assay: PMID 22842922]